A KEGG ortholog group

## Reactions catalysed
  ATP + L-Proline + tRNA(Pro) <=> AMP + Diphosphate + L-Prolyl-tRNA(Pro) (R03661)

## Pathways
  Aminoacyl-tRNA biosynthesis (map00970)

## Diseases
  Early infantile epileptic encephalopathy (H00606)

## Functional classification
  KEGG Orthology (KO) > Brite Hierarchies > Protein families: metabolism > Amino acid related enzymes
  KEGG Orthology (KO) > Brite Hierarchies > Protein families: genetic information processing > Transfer RNA biogenesis
  Enzymes > 6. Ligases > 6.1  Forming carbon-oxygen bonds > 6.1.1  Ligases forming aminoacyl-tRNA and related compounds > 6.1.1.15  proline---tRNA ligase
  Amino acid related enzymes > Aminoacyl-tRNA synthetase > Class II (C/G)
  Transfer RNA biogenesis > Eukaryotic type > Aminoacyl-tRNA synthetases (AARSs) > Multi-aminoacyl-tRNA synthetase complex (MSC)
  Transfer RNA biogenesis > Prokaryotic type > Aminoacyl-tRNA synthetases (AARSs) > Multi-aminoacyl-tRNA synthetase complex (MSC)
  Aminoacyl-tRNA synthetases [br01613.html] > Aminoacyl-tRNA synthetases in prokaryotes and eukaryotes

The ortholog described above: prolyl-tRNA synthetase
KEGG ortholog K01881
Symbol: PARS, proS
EC: 6.1.1.15

## Genes in model organisms
  Homo sapiens (human): PARS2
  Mus musculus (house mouse): Pars2
  Drosophila melanogaster (fruit fly): ProRS-m
  Caenorhabditis elegans (nematode): pars-1, pars-2
  Saccharomyces cerevisiae (budding yeast): AIM10, YHR020W
  Arabidopsis thaliana (thale cress): AT3G62120, AT5G10880, OVA6
  Escherichia coli K-12 MG1655: proS
  Bacillus subtilis subsp. subtilis 168: proS
  Rattus norvegicus (rat): Pars2
  Danio rerio (zebrafish): pars2
  Schizosaccharomyces pombe (fission yeast): prs1, SPOM_SPBC24C6.03
  Oryza sativa japonica (Japanese rice): 4342480, 4352148
  Mycobacterium tuberculosis H37Rv: proS
  Pseudomonas aeruginosa PAO1: proS
  Synechocystis sp. PCC 6803: proS

## Cross-references
  COG: COG0442
  GO: 0004827

## References
  Park SG et al. Aminoacyl tRNA synthetases and their connections to disease. Proc Natl Acad Sci U S A 105:11043-9 (2008) doi:10.1073/pnas.0802862105
  Ling J et al. Aminoacyl-tRNA synthesis and translational quality control. Annu Rev Microbiol 63:61-78 (2009) doi:10.1146/annurev.micro.091208.073210
  Eriani G et al. Partition of tRNA synthetases into two classes based on mutually exclusive sets of sequence motifs. Nature 347:203-6 (1990) PMID:2203971
